Complex: HRAS-RAF1 complex
Species: Homo sapiens
Database: CORUM
Description: The authors showed that whereas EGF induces complex formation between RAS and C-RAF, and (G12V)RAS binds directly to C-RAF, a RAS:C-RAF complex is not induced by the impaired activity mutants of B-RAF or by (V600E)B-RAF.
Synonyms: RAF1-RAS complex, EGF induced
Functions: plasma membrane; signaling
Cell line: in vitro
Purification: anti bait coimmunoprecipitation
Reference: PMID 16364920

Subunits (2):
- RAF1 (Raf-1 proto-oncogene, serine/threonine kinase): RAF proto-oncogene serine/threonine-protein kinase
- HRAS (HRas proto-oncogene, GTPase): GTPase HRas
